Generation of a biological network of genes of the most significant Canonical Pathways for the EF·CIF (Il10-/- vs
Changes in colon gene expression associated with increased colon inflammation in interleukin-10 gene-deficient mice inoculated with Enterococcus species. Matthew PG Barnett, et al. BMC Immunol. 2010;11:39-39. PMC2912833, Figure 3

Generation of a biological network of genes of the most significant Canonical Pathways for the EF·CIF (Il10-/- vs. C57) comparison. The network was generated by IPA using all molecules from significantly affected Canonical Pathways (Fatty Acid Metabolism; LPS/IL-1 mediated inhibition of RXR function; Tryptophan Metabolism; β-Alanine Metabolism; Valine, Leucine and Isoleucine Degradation; Antigen Presentation Pathway; Interferon Signaling; IL-10 Signaling; Fatty Acid Elongation in Mitochondria). Connections were applied based on known interactions between these genes within the Ingenuity Pathways Knowledge Base. Central genes and their direct interactions were identified and were supported by published information. *Genes that are detected 2 or more times on the array.Genes or gene products are represented as nodes, and the biological relationship between two nodes is represented as a line (i.e. an edge). All edges are supported by at least 1 reference from the literature. Red and green colored nodes indicate genes with up- and down-regulated expression, respectively. The intensity of the colors specifies the degree of up- or down-regulation. Greater intensity represents a higher level of differential expression. Nodes and edges are displayed with various shapes and labels that present the functional class of genes and the nature of the relationships between the nodes, as shown in legend below the figure.

Text mining of the figure suggests these Homo sapiens genes: FABP3, HMGCS2, ACADVL, FABP4, PPARA, MT-TE, MFNG, HLA-DOA, IRF1, HLA-DMA, CYP2C9, ALDH2, MAPK13, HLA-DMB
